PUFKY_60MIN_AUXIN_TREND207_UP
Arabidopsis thaliana, PlantGSEA

Upregulated genes by 60min_Fold Change in auxin_trend207 (Table S2 PubmedID:14648238)

To increase our understanding of the mode of action of auxin, we analyzed auxin-induced changes in the Arabidopsis transcriptome with microarrays representing 20,426 Arabidopsis genes. Treatment of etiolated seedlings with low concentrations of the auxin, indole-3-acetic acid (IAA), decreased the expression levels of 23 genes, whereas it increased the expression levels of 47 genes within 20 min. After 40 min, the directional trend in genomic change was predominantly an increase in gene expression. Among the most rapidly induced changes are those in genes encoding transcription factors. Promoter regions of transiently induced genes contained DNA motifs that bind auxin response (ARFat) and silence element binding factors whereas genes induced by IAA during the entire experimental period contained MYC and ARFat DNA motifs at higher frequencies. Six structurally diverse auxins were analyzed to determine genes that are unique to a specific auxin, as well as a common set of genes that are rapidly regulated by all tested auxins, thus enabling the identification of shared DNA motifs. In addition to ARFat, analysis of promoter regions of genes induced by all six auxins revealed the presence of an abscisic-acid-responsive DC3 promoter-binding factor and low temperature responsive elements suggesting a possible role for abscisic acid in modulating auxin-induced responses

Authors: Liming Lai and Xijin Ge
Collection: Literature

Genes (137):
4CL3, ACR7, ACS1, ACS8, ADH1, ARI12, AT1G03820, AT1G05670, AT1G05740, AT1G08440, AT1G14500, AT1G21510, AT1G23300, AT1G29430, AT1G29450, AT1G29460, AT1G29500, AT1G29580, AT1G29630, AT1G30060, AT1G33100, AT1G33220, AT1G34570, AT1G48400, AT1G48530,
AT1G52110, AT1G63350, AT1G63410, AT1G63550, AT1G63580, AT1G66320, AT1G66360, AT1G68360, AT2G23060, AT2G25150, AT2G28490, AT2G32870, AT2G34990, AT2G38160, AT3G19850, AT3G22770, AT3G44790, AT3G50800, AT3G51410, AT3G55310, AT3G57020, AT3G58300, AT4G09890, AT4G13790, AT4G21240,
AT4G29770, AT4G33800, AT4G34760, AT4G38860, AT59, AT5G02760, AT5G37030, AT5G37460, AT5G39370, AT5G44260, AT5G44580, AT5G62210, AT5G66580, AUF1, BEE1, BGAL11, BGLU24, BGLU36, BRU6, CBF1, CBF4, CENP-C, CPK34, CRU3, CYCT1;1,
CYP702A3, CYP81F4, DFL1, DRT111, EDA11, EDA40, ELIP1, F3H, FADA, FLS1, FMO GS-OX3, FTM1, GA20OX1, GA2OX8, GH3.1, GH3.3, GH3.4, GolS2, GolS3, GPAT5, HAT1, HAT2, HB1, HIS1-3, HO3,
HSP17.6A, IAA1, IAA2, IAA6, ICL, IMPA-7, KAT5, LBD16, LBD18, LBD29, LEA, MAKR4, MAKR6, MAP65-1, MES13, MYB64, NAC077, NCED5, NPQ1, PBP1, PCR11, PFS2, PID, PRE1, SAUR15,
SAUR29, SAUR63, SAUR68, SHY2, SPPL5, STP9, SYD, UCN, UCNL, WAG2, WES1, ZFP2
